Organism: Homo sapiens
Source: CORUM
Cell line: in vitro
Purification: two hybrid; electrophoretic mobility shift assay
Reference: PMID 7566127

Subunits (2):
- NCOR2 (nuclear receptor corepressor 2): Nuclear receptor corepressor 2
- RARA (retinoic acid receptor alpha): Retinoic acid receptor alpha

Complex: NCOR2-RARA complex
Retinoids bind to six distinct nuclear receptors in mammals, altering the transcriptional activity of these transcription factors from repressors to activators of gene expression. The retinoic acid receptors (RARs) mediate both the organismal and cellular effects of intracellular retinoic acids. NCOR2 is a silencing mediator (co-repressor) for retinoid and thyroid-hormone receptors.
Synonyms: NCOR2-NR1B1 complex
Functions: nucleus; cellular response to hormone stimulus; negative regulation of DNA-templated transcription; cellular response to retinoic acid
Drugs: Using binding assays, it was shown that tretinoin (all-trans retinoic acid; atRA) reduces the interaction of RARA with NCOR2 (SMRT) (PMID: 7566127).
